Reaction: typhasterol,NADPH:oxygen oxidoreductase (2alpha-hydroxylating)
KEGG reaction R07470

[Equation]
Typhasterol + NADPH + H+ + Oxygen <=> Castasterone + NADP+ + H2O

[Compounds]
* H2O (C00001, H2O)
* NADPH (C00005, C21H30N7O17P3)
* NADP+ (C00006, C21H29N7O17P3)
* Oxygen (C00007, O2)
* H+ (C00080, H)
* Typhasterol (C15793, C28H48O4)
* Castasterone (C15794, C28H48O5)

[Substrate-product pairs]
* Typhasterol / Castasterone (RC00661)

[Pathways]
* Brassinosteroid biosynthesis (map00905)
* Metabolic pathways (map01100)
* Biosynthesis of secondary metabolites (map01110)

[Enzymes]
* (EC 1.14.-.-)

[Orthologs]
* typhasterol/6-deoxotyphasterol 2alpha-hydroxylase (CYP92A6, K20623)
